Organism: Homo sapiens

Regulation collected from pathway and interaction resources:
Signalling regulators without a cited paper, each activates [this gene product]: C2, C4B+2, NECTIN3, NOD2, PRKCI, PRR3 [KEGG]
AR (Androgen receptor) regulates transcription of [this gene product] [HTRIdb; PMID 20610535]
NFE2 (Transcription factor NF-E2 45 kDa subunit) induces transcription of [this gene product] [NTNU.Curated; PMID 8645254]
Binding partners, no direction known: FOXO1 [KEGG]

Intercellular roles and location: ecm, extracellular, intracellular, secreted

Target: ASIP
Identifier: P42127
Protein name: Agouti-signaling protein